Reaction: H2O + N-(3-Oxohexanoyl)-L-homoserine lactone <-> N-(3-Oxohexanoyl)-L-homoserine (SABIO-RK)
MetaNetX Reaction: MNXR116295
MetaCyc Reaction: RXN-10051

Bacillus sp.: quorum-quenching N-acyl-homoserine lactonase (EC 3.1.1.81), aiiA (Q9L8R8). Source: Specificity and enzyme kinetics of the quorum-quenching N-Acyl homoserine lactone lactonase (AHL-lactonase) (PMID 14734559).
  - N-(3-Oxohexanoyl)-L-homoserine lactone + H2O => N-(3-Oxohexanoyl)-L-homoserine; rate law Michaelis-Menten; recombinant; pH 7.4, 22 °C; Km(N-(3-Oxohexanoyl)-L-homoserine lactone) 0.00295 M, concentration(unknown compound) 1e-06 M, kcat/Km(N-(3-Oxohexanoyl)-L-homoserine lactone) 7690 M^-1 s^-1, kcat 22.68 s^-1, concentration(N-(3-Oxohexanoyl)-L-homoserine lactone) 0.0003 to 0.02 M